# ANP32A-ESR1 complex

Organism: Homo sapiens
Source: CORUM
Cell line: HeLa cells; MCF-7 cells
Purification: coimmunoprecipitation
Reference: PMID 15308690

ANP32A (pp32) substantially enhanced the association of the receptor with ERE (estrogen receptor element)-containing DNA and hormone further enhanced ERalpha-ERE complex formation. Increasing concentrations of the ANP32A expression vector elicited a dose-dependent reduction in 17beta-estradiol (E2)-mediated transcription.

Subunits (2):
- ANP32A (acidic nuclear phosphoprotein 32 family member A): Acidic leucine-rich nuclear phosphoprotein 32 family member A
- ESR1 (estrogen receptor 1): Estrogen receptor

Synonyms: ESR1-pp32 complex
Functions: nucleus; regulation of DNA-templated transcription; response to estradiol; cellular response to hormone stimulus
Drugs: Using luciferase reporter gene experiments in MCF-7 cells, it was shown that estradiol (E2) increases the activity of the ANP32A-ESR1 complex (PMID: 15308690). However, increasing amounts of ANP32A effectively inhibit E2-mediated transactivation.
